Organism: Colwellia psychrerythraea (strain 34H / ATCC BAA-681) (Vibrio psychroerythus)

Sub-pathway: D-fructose 6-phosphate from N-acetylneuraminate
Step 5 of 5: Glucosamine-6-phosphate deaminase, gene nagB (CPS_1008), UniProt Q487K8, EC 3.5.99.6
  alpha-D-glucosamine 6-phosphate + H2O = beta-D-fructose 6-phosphate + NH4(+) [RHEA:12172]
  Evidence for the pathway: by sequence model

Pathway: N-acetylneuraminate degradation (amino-sugar metabolism) in Colwellia psychrerythraea (strain 34H / ATCC BAA-681) (Vibrio psychroerythus).
